Reaction: 1-22:6(4Z,7Z,10Z,13Z,16Z,19Z)-2-lysophosphatidylethanolamine + Triacylglycerol (18:1(9Z)/16:1(9Z)/16:1(9Z)) = Phosphatidylethanolamine(22:6(4Z,7Z,10Z,13Z,16Z,19Z)/16:1(9Z)) + 1,2-Diacyl-sn-glycerol (1-(9Z)-octadecenoyl,2-(9Z)-hexadecenoyl, 18:1(9Z)/16:1(9Z))
Not balanced or not checked.
Compounds:
- 1-22:6(4Z,7Z,10Z,13Z,16Z,19Z)-2-lysophosphatidylethanolamine (MNXM1091658; biggM:1agpe226)
- Triacylglycerol (18:1(9Z)/16:1(9Z)/16:1(9Z)) (MNXM1094216; biggM:tag1819Z1619Z1619Z)
- Phosphatidylethanolamine(22:6(4Z,7Z,10Z,13Z,16Z,19Z)/16:1(9Z)) (MNXM1093913; biggM:pe226n31619Z)
- 1,2-Diacyl-sn-glycerol (1-(9Z)-octadecenoyl,2-(9Z)-hexadecenoyl, 18:1(9Z)/16:1(9Z)) (MNXM147343; biggM:12dgr1819Z1619Z)

The same reaction in each source database:
- BiGG: 1-22:6(4Z,7Z,10Z,13Z,16Z,19Z)-2-lysophosphatidylethanolamine + Triacylglycerol (18:1(9Z)/16:1(9Z)/16:1(9Z)) = 1,2-Diacyl-sn-glycerol (1-(9Z)-octadecenoyl,2-(9Z)-hexadecenoyl, 18:1(9Z)/16:1(9Z)) + Phosphatidylethanolamine(22:6(4Z,7Z,10Z,13Z,16Z,19Z)/16:1(9Z))

Names: Phospholipid: diacylglycerol acyltransferase (18:1(9Z)/16:1(9Z)/16:1(9Z))

Source identifiers: BiGG PLDAGAT_OLE_HDE_HDE_PE_15_c
MetaNetX MNXR161817
